A drug

[Properties]
- Formula: C5H9NO3. HCl
- Exact mass: 167.0349
- Mol weight: 167.59

[Efficacy]
- Diagnostic (malignant glioma), Photosensitizer

[Diseases]
- Glioma
- Actinic keratosis

Name of this drug: Aminolevulinic acid hydrochloride (JAN/USAN)
KEGG drug D02908
Also called: 5-Aminolevulinic acid hydrochloride; Levulan (TN); Ameluz (TN); Gleolan (TN)

[Classification]
- Anatomical Therapeutic Chemical (ATC) classification > L ANTINEOPLASTIC AND IMMUNOMODULATING AGENTS > L01 ANTINEOPLASTIC AGENTS > L01X OTHER ANTINEOPLASTIC AGENTS > L01XD Sensitizers used in photodynamic/radiation therapy > L01XD04 Aminolevulinic acid
- USP drug classification > Dermatological Agents > Dermatological Agents, Other > Warts and Actinic Keratosis Agents > Aminolevulinic Acid
- Therapeutic category of drugs in Japan > 7  Agents not mainly for therapeutic purpose > 72  Intracorporeal diagnostic agents > 729  Miscellaneous > 7290  Miscellaneous
- New drug approvals in the USA [br08319.html] > New molecular entities and new therapeutic biological products
- New drug approvals in Europe [br08329.html] > European public assessment reports (EPAR) authorised medicine
- New drug approvals in Japan [br08318.html] > Drugs with new active ingredients
- New drug approvals in the USA, Europe and Japan [br08328.html] > Approval dates by FDA, EMA and PMDA

[Comment]
- Therapeutic category: 7290
- ATC code: L01XD04
- Chemical structure group: DG00708
- Product (DG00708): D02908<JP/US>

[Cross-references]
- CAS: 5451-09-2
- PubChem: 17397065
- LigandBox: D02908
- NIKKAJI: J257.039D
